Organism: Homo sapiens

Steps (the source gives no order; links and order are inferred where one step's product is used by another):

1. Complex assembly
Reaction: LAMR1 (RPSA) + Laminin [extracellular region] => Laminin/LAMR1
Where:
  Laminin = any of laminin alpha 1 (LAMA1), laminin gamma 3 (LAMC3), laminin alpha 2 (LAMA2), laminin beta 1 (LAMB1), laminin gamma 1 (LAMC1), laminin beta 2 (LAMB2), laminin alpha 4 (LAMA4), laminin alpha 5 (LAMA5), laminin gamma 2 (LAMC2), laminin beta 3 (LAMB3), laminin alpha 3 (LAMA3)
  Laminin/LAMR1 = complex of LAMR1 (RPSA), Laminin
Leads to: step 2

2.
Reaction: PrPc (PRNP) => PrPc (PRNP) {active}
Catalysed by: Laminin/LAMR1

3.
Reaction: PrPc (PRNP) => PrPc (PRNP) {active}
Catalysed by: Hdj1 (DNAJB6)

4.
Reaction: PrPc (PRNP) => PrPc (PRNP) {active}
Catalysed by: HSP40 (DNAJB1P1)

5.
Reaction: PrPc (PRNP) {active} => PrPsc

6.
Reaction: PrPc (PRNP) => PrPc (PRNP) {active}
Catalysed by: GFAP

7.
Reaction: PrPc (PRNP) => PrPc (PRNP) {active}
Catalysed by: BiP (HSPA5)

8.
Reaction: PrPc (PRNP) => PrPc (PRNP) {active}
Catalysed by: BCL-2 (BCL2)

Participating genes (18): BCL2, DNAJB1P1, DNAJB6, GFAP, HSPA5, LAMA1, LAMA2, LAMA3, LAMA4, LAMA5, LAMB1, LAMB2, LAMB3, LAMC1, LAMC2, LAMC3, PRNP, RPSA

Pathway: prion pathway
BioCarta (as imported by the Pathway Interaction Database) prionpathway